Anammox, nitrite + ammonia => nitrogen
KEGG module M00973
Class: Pathway modules > Energy metabolism > Nitrogen metabolism

## Reaction steps
1. Nitrite => Nitric oxide. Nitric oxide + H2O + Ferricytochrome c <=> Nitrite + Ferrocytochrome c + H+ (R00783, EC 1.7.2.1); catalysed by nitrite reductase (NO-forming) (nirK, K00368), nitrite reductase (NO-forming) / hydroxylamine reductase (nirS, K15864). Alternatively: Nitric oxide + H2O + Oxidized azurin <=> Nitrite + Reduced azurin + H+ (R00785, EC 1.7.2.1); catalysed by nitrite reductase (NO-forming) (nirK, K00368), nitrite reductase (NO-forming) / hydroxylamine reductase (nirS, K15864).
2. Nitric oxide + Ammonia => Hydrazine. Nitric oxide + Ammonia + 3 Ferrocytochrome c <=> Hydrazine + H2O + 3 Ferricytochrome c (R09799, EC 1.7.2.7); catalysed by hydrazine synthase subunit (K20932), hydrazine synthase subunit (K20933), hydrazine synthase subunit (K20934).
3. Hydrazine => Nitrogen. Hydrazine + 4 Ferricytochrome c <=> Nitrogen + 4 Ferrocytochrome c (R07174, EC 1.7.2.8); catalysed by hydrazine dehydrogenase (hdh, K20935).

## Required orthologs, block by block
1. nitrite reductase (NO-forming) (nirK, K00368) or nitrite reductase (NO-forming) / hydroxylamine reductase (nirS, K15864)
2. complex of hydrazine synthase subunit (K20932) + hydrazine synthase subunit (K20933) + hydrazine synthase subunit (K20934)
3. hydrazine dehydrogenase (hdh, K20935)

## Logical definition
(K00368,K15864) (K20932+K20933+K20934) K20935

## Organisms with the complete set
  2 genomes: Bacteria 2
  Including Candidatus Kuenenia stuttgartensis, Candidatus Jettenia sp.

## Pathways
  Nitrogen metabolism (map00910)
  Metabolic pathways (map01100)
  Microbial metabolism in diverse environments (map01120)
  Nitrogen cycle (map01310)

## References
  Kartal B et al. Molecular mechanism of anaerobic ammonium oxidation. Nature 479:127-30 (2011) PMID:21964329
